Reaction catalysed:
- beta-D-GlcA-(1->2)-alpha-D-Man-(1->3)-beta-D-Glc-(1->4)-alpha-D-Glc-di-trans,octa-cis-undecaprenyl diphosphate + GDP-alpha-D-mannose = beta-D-Man-(1->4)-beta-D-GlcA-(1->2)-alpha-D-Man-(1->3)-beta-D-Glc-(1->4)-alpha-D-Glc-di-trans,octa-cis-undecaprenyl diphosphate + GDP + H(+)
Rhea reactions: beta-D-GlcA-(1->2)-alpha-D-Man-(1->3)-beta-D-Glc-(1->4)-alpha-D-Glc-di-trans,octa-cis-undecaprenyl diphosphate + GDP-alpha-D-mannose = beta-D-Man-(1->4)-beta-D-GlcA-(1->2)-alpha-D-Man-(1->3)-beta-D-Glc-(1->4)-alpha-D-Glc-di-trans,octa-cis-undecaprenyl diphosphate + GDP + H(+) (RHEA:28306)
Pathways recorded on its proteins:
- Glycan biosynthesis; xanthan biosynthesis (2)

Swiss-Prot proteins (2 in 2 organisms):
- Xanthomonas campestris pv. campestris: gumI (Q56775)
- Xanthomonas campestris pv. campestris (strain ATCC 33913 / DSM 3586 / NCPPB 528 / LMG 568 / P 25): gumI (Q8P804)

This is EC 2.4.1.251, GlcA-beta-(1->2)-D-Man-alpha-(1->3)-D-Glc-beta-(1->4)-D-Glc-alpha-1-diphospho-ditrans,octacis-undecaprenol 4-beta-mannosyltransferase.
Class: Transferases (EC 2.-.-.-) > Glycosyltransferases (EC 2.4.-.-) > Hexosyltransferases (EC 2.4.1.-)
Comments:
- The enzyme is involved in the biosynthesis of the exopolysaccharide xanthan.
